A KEGG ortholog group

Pathways:
  Type I polyketide structures (map01052)

The ortholog described above: candicidin polyketide synthase FscB
KEGG ortholog K16393
Symbol: fscB

References:
  Chen S et al. Organizational and mutational analysis of a complete FR-008/candicidin gene cluster encoding a structurally related polyene complex. Chem Biol 10:1065-76 (2003) doi:10.1016/j.chembiol.2003.10.007
